PIGB (Homo sapiens): relations recorded in Recon X
The pairs below are inferred automatically from reactions and complexes. Any citations are for those, not for the pair itself.

PIGB catalyses a step that follows the step catalysed by PIGN [PMID 8861954, 10574991]; PIGV [PMID 8861954, 15623507, 15720390].
PIGB catalyses a step that precedes the step catalysed by ALG10 [PMID 8861954]; PIGF [PMID 8463218, 8861954, 10781593]; PIGN [PMID 8861954, 10574991]; PIGO [PMID 8463218, 8861954, 10781593]; PIGZ [PMID 8861954, 15208306].
PIGB controls consumption of dolichyl D-mannosyl phosphate [PMID 8861954].
PIGB controls production of dolichyl phosphate(2-) [PMID 8861954].